ferrous sulfate
Homo sapiens, Comparative Toxicogenomics Database, MeSH C020748

Ferrous sulfate results in decreased expression of mRNA:
- CCL15, CCL17, CCL19, CCL21, CCL24, CCR6, CCR7, CCR8, CRP, CXCL13, CXCL14, CXCR2, IFNA2, IL10RB, IL36RN, IL37, LTA, SPP1, XCR1 (PMID 19428942)
- BAD, TRADD (PMID 33554279)
- SLC11A2, TFRC (PMID 10966897)
- EGR1 (PMID 21540303)

Ferrous sulfate results in increased expression of mRNA:
- ABCF1, CCL20, CEBPB, CXCL10, CXCL11, CXCL3, CXCL8, IL1RN, TNF (PMID 19428942)
- BCL2A1, CDKN1A, CSF2, JUN, LEP, LTA, PMEPA1, SELPLG (PMID 21540303)
- BCL2 (PMID 33554279)

Ferrous sulfate results in decreased activity of protein:
- F10, F2, KLK1 (PMID 6421970)
- CASP3 (PMID 33554279)
- SOD1 (PMID 27424009)

Ferrous sulfate results in decreased expression of protein:
- CRP, IL6 (PMID 17119383)
- GCLC, SOD2 (PMID 27424009)

Ferrous sulfate results in increased activity of protein:
- EGLN1 (PMID 16649251)
- SOD2 (PMID 27424009)
- TRPV1 (PMID 17567713)

Ferrous sulfate results in increased expression of protein:
- IL4, TNF (PMID 15963385)
- FTL (PMID 16039939)

Interactions in context:
- [nickel chloride results in increased activity of ACO1 protein] inhibits the reaction [ferrous sulfate results in increased expression of FTL protein] (PMID 16039939)
- [Ascorbic Acid co-treated with ferrous sulfate] results in increased activity of CASP3 protein (PMID 17879260)
- [Ascorbic Acid co-treated with ferrous sulfate] results in increased expression of CASP3 mRNA (PMID 17879260)
- [Hyaluronic Acid co-treated with Chondroitin Sulfates] inhibits the reaction [[Ascorbic Acid co-treated with ferrous sulfate] results in increased activity of CASP3 protein] (PMID 17879260)
- [Hyaluronic Acid co-treated with Chondroitin Sulfates] inhibits the reaction [[Ascorbic Acid co-treated with ferrous sulfate] results in increased expression of CASP3 mRNA] (PMID 17879260)
- [Ascorbic Acid co-treated with ferrous sulfate] results in increased activity of CASP7 protein (PMID 17879260)
- [Ascorbic Acid co-treated with ferrous sulfate] results in increased expression of CASP7 mRNA (PMID 17879260)
- [Hyaluronic Acid co-treated with Chondroitin Sulfates] inhibits the reaction [[Ascorbic Acid co-treated with ferrous sulfate] results in increased activity of CASP7 protein] (PMID 17879260)
- [Hyaluronic Acid co-treated with Chondroitin Sulfates] inhibits the reaction [[Ascorbic Acid co-treated with ferrous sulfate] results in increased expression of CASP7 mRNA] (PMID 17879260)
- ferrous sulfate inhibits the reaction [nickel sulfate results in increased expression of CXCL8 protein] (PMID 15081272)
- N-((2-(hydroxyaminocarbonyl)methyl)-4-methylpentanoyl)-3-(2'-naphthyl)alanylalanine, 2-aminoethylamide inhibits the reaction [ferrous sulfate results in increased expression of CXCL8 mRNA] (PMID 21540303)
- DNAJB1 protein results in decreased susceptibility to ferrous sulfate (PMID 11359866)
- ferrous sulfate inhibits the reaction [galangin results in increased expression of EPAS1 protein] (PMID 17973296)
- ferrous sulfate inhibits the reaction [Quercetin results in increased expression of EPAS1 protein] (PMID 17973296)
- ferrous sulfate inhibits the reaction [Quercetin promotes the reaction [ERBB2 protein binds to HSP90AA1 protein]] (PMID 18655187)
- ferrous sulfate inhibits the reaction [Quercetin results in decreased expression of and results in increased ubiquitination of ERBB2 protein] (PMID 18655187)
- ferrous sulfate promotes the reaction [SNCA protein results in decreased expression of GCLC protein] (PMID 27424009)
- ferrous sulfate inhibits the reaction [Chromium results in increased expression of HIF1A protein] (PMID 16386771)
- ferrous sulfate inhibits the reaction [Cobalt results in increased expression of HIF1A protein] (PMID 16386771)
- ferrous sulfate inhibits the reaction [galangin results in increased expression of HIF1A protein] (PMID 17973296)
- ferrous sulfate inhibits the reaction [Nickel results in increased expression of HIF1A protein] (PMID 16386771)
- ferrous sulfate inhibits the reaction [Quercetin results in increased expression of HIF1A protein] (PMID 17973296)
- ferrous sulfate inhibits the reaction [2,2'-Dipyridyl analog inhibits the reaction [Cadmium Chloride results in increased expression of HMOX1 mRNA]] (PMID 20934533)
- ferrous sulfate inhibits the reaction [2,2'-Dipyridyl analog inhibits the reaction [Cadmium Chloride results in increased expression of HMOX1 protein]] (PMID 20934533)
- ferrous sulfate inhibits the reaction [Deferoxamine inhibits the reaction [Cadmium Chloride results in increased activity of HMOX1 protein]] (PMID 20934533)
- ferrous sulfate inhibits the reaction [Deferoxamine inhibits the reaction [Cadmium Chloride results in increased expression of HMOX1 mRNA]] (PMID 20934533)
- ferrous sulfate inhibits the reaction [Deferoxamine inhibits the reaction [phenethyl isothiocyanate results in increased expression of HMOX1 mRNA]] (PMID 26945724)
- ferrous sulfate inhibits the reaction [Deferoxamine inhibits the reaction [phenethyl isothiocyanate results in increased expression of HMOX1 protein]] (PMID 26945724)
- ferrous sulfate inhibits the reaction [Deferoxamine inhibits the reaction [sulforaphane results in increased expression of HMOX1 mRNA]] (PMID 26945724)
- Curcumin inhibits the reaction [[ferrous sulfate co-treated with aluminum sulfate] results in increased expression of MIR146A mRNA] (PMID 22099153)
- [ferrous sulfate co-treated with aluminum sulfate] results in increased expression of MIR146A mRNA (PMID 22099153)
- pyrrolidine dithiocarbamic acid inhibits the reaction [[ferrous sulfate co-treated with aluminum sulfate] results in increased expression of MIR146A mRNA] (PMID 22099153)
- Resveratrol analog inhibits the reaction [[ferrous sulfate co-treated with aluminum sulfate] results in increased expression of MIR146A mRNA] (PMID 22099153)
- ferrous sulfate inhibits the reaction [Deferoxamine inhibits the reaction [Ethacrynic Acid affects the localization of NFE2L2 protein]] (PMID 26945724)
- ferrous sulfate inhibits the reaction [Deferoxamine inhibits the reaction [phenethyl isothiocyanate results in increased expression of and affects the localization of NFE2L2 protein]] (PMID 26945724)
- [Ascorbic Acid co-treated with ferrous sulfate] results in increased activity of NFKB1 protein (PMID 17879260)
- [ferrous sulfate co-treated with aluminum sulfate] results in increased expression of and results in increased activity of [RELA protein binds to NFKB1 protein] (PMID 22099153)
- [Hyaluronic Acid co-treated with Chondroitin Sulfates] inhibits the reaction [[Ascorbic Acid co-treated with ferrous sulfate] results in increased activity of NFKB1 protein] (PMID 17879260)
- [Ascorbic Acid co-treated with ferrous sulfate] results in decreased expression of NFKBIA protein (PMID 17879260)
- [Hyaluronic Acid co-treated with Chondroitin Sulfates] inhibits the reaction [[Ascorbic Acid co-treated with ferrous sulfate] results in decreased expression of NFKBIA protein] (PMID 17879260)
- [Ascorbic Acid co-treated with ferrous sulfate] inhibits the reaction [PON1 protein results in increased hydrolysis of Paraoxon] (PMID 15375178)
- [Ascorbic Acid co-treated with ferrous sulfate] inhibits the reaction [PON1 protein results in increased hydrolysis of phenylacetic acid] (PMID 15375178)
- [Ascorbic Acid co-treated with ferrous sulfate] results in decreased activity of PON1 protein (PMID 12871208, 15375178)
- [Ascorbic Acid co-treated with ferrous sulfate] results in increased activity of RELA protein (PMID 17879260)
- [Hyaluronic Acid co-treated with Chondroitin Sulfates] inhibits the reaction [[Ascorbic Acid co-treated with ferrous sulfate] results in increased activity of RELA protein] (PMID 17879260)
- ferrous sulfate inhibits the reaction [SNCA protein results in decreased abundance of Glutathione] (PMID 27424009)
- ferrous sulfate inhibits the reaction [SNCA protein results in decreased expression of SOD1 protein] (PMID 27424009)
- ferrous sulfate promotes the reaction [SNCA protein results in decreased activity of SOD1 protein] (PMID 27424009)
- ferrous sulfate promotes the reaction [SNCA protein results in increased abundance of Reactive Oxygen Species] (PMID 27424009)
- [ferrous sulfate co-treated with Copper Sulfate] promotes the reaction [Hydrogen Peroxide affects the localization of STAT3 protein] (PMID 10364193)
- ferrous sulfate promotes the reaction [TF protein results in increased uptake of Iron] (PMID 11335103)
- ferrous sulfate inhibits the reaction [Deferoxamine results in decreased activity of TNF protein] (PMID 15550384)
- ferrous sulfate inhibits the reaction [Mimosine results in decreased activity of TNF protein] (PMID 15550384)

Effects on cell and tissue processes:
- Benzo(a)pyrene promotes the reaction [[ferrous sulfate analog results in increased abundance of Iron] inhibits the reaction [Calcimycin results in increased apoptotic process]], in Bronchi, Epithelial Cells, Cell Line (PMID 26419736)
- Deferiprone inhibits the reaction [[ferrous sulfate analog results in increased abundance of Iron] inhibits the reaction [Calcimycin results in increased apoptotic process]], in Bronchi, Epithelial Cells, Cell Line (PMID 26419736)
- [ferrous sulfate analog results in increased abundance of Iron] inhibits the reaction [Calcimycin results in increased apoptotic process], in Bronchi, Epithelial Cells, Cell Line (PMID 26419736)
- [ferrous sulfate analog results in increased abundance of Iron] promotes the reaction [Benzo(a)pyrene inhibits the reaction [Calcimycin results in increased apoptotic process]], in Bronchi, Epithelial Cells, Cell Line (PMID 26419736)
- SOD2 inhibits the reaction [ferrous sulfate results in increased apoptotic process], in Cell Line, Adrenal Medulla, Chromaffin Cells (PMID 9425011)
- ferrous sulfate inhibits the reaction [Deferoxamine results in decreased cell cycle], in Breast, Cell Line, Tumor (PMID 8806853)
- ferrous sulfate inhibits the reaction [Mimosine results in decreased cell cycle], in Breast, Cell Line, Tumor (PMID 8806853)
- [Vitamin K 3 analog co-treated with ferrous sulfate] results in increased cell death, in Hep G2 Cells (PMID 29141199)
- [Ascorbic Acid co-treated with ferrous sulfate] results in decreased cell growth, in Skin, Cell Line (PMID 17879260)
- Butylated Hydroxytoluene inhibits the reaction [[Ascorbic Acid co-treated with ferrous sulfate] results in decreased cell growth], in Skin, Cell Line (PMID 17879260)
- [Hyaluronic Acid co-treated with Chondroitin Sulfates] inhibits the reaction [[Ascorbic Acid co-treated with ferrous sulfate] results in decreased cell growth], in Skin, Cell Line (PMID 17879260)
- [Ascorbic Acid co-treated with ferrous sulfate] results in decreased glutathione biosynthetic process, in Skin, Cell Line (PMID 17879260)
- Butylated Hydroxytoluene inhibits the reaction [[Ascorbic Acid co-treated with ferrous sulfate] results in decreased glutathione biosynthetic process], in Skin, Cell Line (PMID 17879260)
- ferrous sulfate promotes the reaction [Ethanol results in decreased glutathione biosynthetic process], in Hepatocytes, Cells, Cultured (PMID 19325051)
- [Hyaluronic Acid co-treated with Chondroitin Sulfates] inhibits the reaction [[Ascorbic Acid co-treated with ferrous sulfate] results in decreased glutathione biosynthetic process], in Skin, Cell Line (PMID 17879260)
- Quercetin affects the reaction [ferrous sulfate promotes the reaction [Ethanol results in decreased glutathione biosynthetic process]], in Hepatocytes, Cells, Cultured (PMID 19325051)
- ferrous sulfate affects glutathione metabolic process, in Neural Stem Cells, Cell Line, Tumor (PMID 27424009)
- [ferrous sulfate affects glutathione metabolic process] which results in decreased abundance of Glutathione, in Neural Stem Cells, Cell Line, Tumor, Mitochondria (PMID 27424009)
- [ferrous sulfate affects glutathione metabolic process] which results in increased abundance of Glutathione, in Neural Stem Cells, Cell Line, Tumor (PMID 27424009)
- [ferrous sulfate affects glutathione metabolic process] which results in increased abundance of Glutathione Disulfide, in Neural Stem Cells, Cell Line, Tumor (PMID 27424009)
- [Ascorbic Acid co-treated with ferrous sulfate] results in increased lipid catabolic process, in Skin, Cell Line (PMID 17879260)
- Butylated Hydroxytoluene inhibits the reaction [[Ascorbic Acid co-treated with ferrous sulfate] results in increased lipid catabolic process], in Skin, Cell Line (PMID 17879260)
- [ferrous sulfate co-treated with Hydrogen Peroxide] results in increased lipid catabolic process, in Plasma (PMID 27923645)
- ferrous sulfate promotes the reaction [Ethanol results in increased lipid catabolic process], in Hepatocytes, Cells, Cultured (PMID 19325051)
- [Hyaluronic Acid co-treated with Chondroitin Sulfates] inhibits the reaction [[Ascorbic Acid co-treated with ferrous sulfate] results in increased lipid catabolic process], in Skin, Cell Line (PMID 17879260)
- Plant Extracts inhibits the reaction [[ferrous sulfate co-treated with Hydrogen Peroxide] results in increased lipid catabolic process], in Plasma (PMID 27923645)
- Quercetin affects the reaction [ferrous sulfate promotes the reaction [Ethanol results in increased lipid catabolic process]], in Hepatocytes, Cells, Cultured (PMID 19325051)
- ferrous sulfate inhibits the reaction [SNCA protein results in decreased positive regulation of glutamate-cysteine ligase activity], in Neural Stem Cells, Cell Line, Tumor (PMID 27424009)
- ferrous sulfate results in increased positive regulation of glutamate-cysteine ligase activity, in Neural Stem Cells, Cell Line, Tumor (PMID 27424009)
- [Ascorbic Acid co-treated with ferrous sulfate] results in increased positive regulation of NF-kappaB transcription factor activity, in Skin, Cell Line (PMID 17879260)
- [Hyaluronic Acid co-treated with Chondroitin Sulfates] inhibits the reaction [[Ascorbic Acid co-treated with ferrous sulfate] results in increased positive regulation of NF-kappaB transcription factor activity], in Skin, Cell Line (PMID 17879260)
- ferrous sulfate results in increased positive regulation of reactive oxygen species biosynthetic process, in Neural Stem Cells, Cell Line, Tumor (PMID 27424009)
- ferrous sulfate inhibits the reaction [SNCA protein results in decreased positive regulation of superoxide dismutase activity], in Neural Stem Cells, Cell Line, Tumor (PMID 27424009)
- ferrous sulfate results in increased positive regulation of superoxide dismutase activity, in Neural Stem Cells, Cell Line, Tumor (PMID 27424009)
- [ferrous sulfate co-treated with Hydrogen Peroxide] results in increased protein oxidation, in Plasma (PMID 27923645)
- Plant Extracts inhibits the reaction [[ferrous sulfate co-treated with Hydrogen Peroxide] results in increased protein oxidation], in Plasma (PMID 27923645)
- SOD2 inhibits the reaction [ferrous sulfate results in decreased regulation of mitochondrial membrane potential], in Cell Line, Adrenal Medulla, Chromaffin Cells (PMID 9425011)
- [Ascorbic Acid co-treated with ferrous sulfate] results in decreased superoxide dismutase activity, in Skin, Cell Line (PMID 17879260)
- Butylated Hydroxytoluene inhibits the reaction [[Ascorbic Acid co-treated with ferrous sulfate] results in decreased superoxide dismutase activity], in Skin, Cell Line (PMID 17879260)
- [Hyaluronic Acid co-treated with Chondroitin Sulfates] inhibits the reaction [[Ascorbic Acid co-treated with ferrous sulfate] results in decreased superoxide dismutase activity], in Skin, Cell Line (PMID 17879260)
